Phospholipid metabolism in Streptococcus agalactiae serotype V (strain ATCC BAA-611 / 2603 V/R)

Class: Lipid metabolism

Member: Phosphate acyltransferase, gene plsX (SAG0022), UniProt P65741, EC 2.3.1.274
  a fatty acyl-[ACP] + phosphate = an acyl phosphate + holo-[ACP] [RHEA:42292]
  Location: Cytoplasm
  Evidence for the pathway: by sequence model
Member: Glycerol-3-phosphate acyltransferase, gene plsY (SAG1155), UniProt P67167, EC 2.3.1.275
  an acyl phosphate + sn-glycerol 3-phosphate = a 1-acyl-sn-glycero-3-phosphate + phosphate [RHEA:34075]
  Location: Cell membrane; Multi-pass membrane protein
  Function: Catalyzes the transfer of an acyl group from acyl-phosphate (acyl-PO(4)) to glycerol-3-phosphate (G3P) to form lysophosphatidic acid (LPA). This enzyme utilizes acyl-phosphate as fatty acyl donor, but not acyl-CoA or acyl-ACP.
  Evidence for the pathway: by sequence model
